PMAIP1
Organism: Homo sapiens
Identifier: Q13794
Protein name: Phorbol-12-myristate-13-acetate-induced protein 1

Regulation collected from pathway and interaction resources:
1. CDK5 (Cyclin-dependent kinase 5) inhibits PMAIP1 [PhosphoSite, REACH, SIGNOR, Sparser, iPTMnet; PMID 21145489, 25829494, 26411306, 23395270, 25748272, 33396266]
2. E2F1 (Transcription factor E2F1) activates PMAIP1 [ACSN, Cui2007, SPIKE, Wang; PMID 12676992, 14684737, 14699081, 16888645, 18319725]
3. BCL2L1 (Bcl-2-like protein 1) inhibits PMAIP1 [Cui2007, HINT, HPRD, IntAct, Lit-BM-17, SPIKE, Wang; PMID 15694340, 21454712, 10807576, 17145710]
4. HIF1A (Hypoxia-inducible factor 1-alpha) activates PMAIP1 [ACSN, Cui2007, Wang; PMID 12676992, 14684737, 14699081, 16888645]
5. BCL2 (Apoptosis regulator Bcl-2) inhibits PMAIP1 [Cui2007, HPRD, Lit-BM-17, Wang; PMID 10807576, 21454712]
6. AR (Androgen receptor) activates PMAIP1 [SPIKE; PMID 17721441]
7. MARCHF5 (E3 ubiquitin-protein ligase MARCHF5) inhibits PMAIP1 [SIGNOR; PMID 32015503]
8. MYC (Myc proto-oncogene protein) inhibits (majority of sources) or activates PMAIP1 [SPIKE, Wang; PMID 15856024]
9. RNF7 (RING-box protein 2) inhibits PMAIP1 [SIGNOR; PMID 23136067]
10. TP53 (Cellular tumor antigen p53) activates PMAIP1 [Cui2007, SPIKE, Wang; PMID 10807576]
11. TRIM28 (Transcription intermediary factor 1-beta) inhibits PMAIP1 [SPIKE; PMID 17942393]
12. Signalling regulators without a cited paper, each activates PMAIP1: MAX, TP63 [Wang]
13. Signalling regulators without a cited paper, each inhibits PMAIP1: POU4F1 [Wang]
14. TP53 (Cellular tumor antigen p53) induces transcription of PMAIP1 [ExTRI, JASPAR, KEGG, NTNU.Curated, PAZAR, RegNetwork, SIGNOR, TFactS, TRED, TRRUST, DoRothEA confidence A; PMID 10807576, 14500851, 14695212, 15580300, 15598651, 15856024, 18042711, 19797274, 20160496, 20195489, 20591651, 21969549, 22216287, 23959540]
15. TP73 (Tumor protein p73) induces transcription of PMAIP1 [ExTRI, JASPAR, SIGNOR, TRRUST, DoRothEA confidence A; PMID 17700533, 20160496, 20195489, 20591651]
16. AR (Androgen receptor) induces transcription of PMAIP1 [DoRothEA-A, DoRothEA-reviews, ExTRI, HTRIdb, NTNU.Curated, DoRothEA confidence A; PMID 16479009, 17721441, 20610535]
17. ESR1 (Estrogen receptor) induces transcription of PMAIP1 [DoRothEA-A, ExTRI, HTRIdb, PAZAR, TRRUST, DoRothEA confidence A; PMID 18414489, 22216287]
18. MYC (Myc proto-oncogene protein) induces transcription of PMAIP1 [ARACNe-GTEx, ExTRI, NTNU.Curated, TFactS, TRRUST, DoRothEA confidence A; PMID 18042711, 22216287]
19. ATF3 (Cyclic AMP-dependent transcription factor ATF-3) induces transcription of PMAIP1 [ExTRI, NTNU.Curated; PMID 19164757]
20. ATF4 (Cyclic AMP-dependent transcription factor ATF-4) induces transcription of PMAIP1 [ExTRI, NTNU.Curated; PMID 19164757]
21. ATM (Serine-protein kinase ATM) represses transcription of PMAIP1 [TRRUST; PMID 20368352]
22. E2F1 (Transcription factor E2F1) induces transcription of PMAIP1 [ExTRI, NTNU.Curated; PMID 18042711]
23. FOXO1 (Forkhead box protein O1) induces transcription of PMAIP1 [ExTRI, NTNU.Curated; PMID 21245099]
24. FOXP3 (Forkhead box protein P3) regulates transcription of PMAIP1 [HTRIdb; PMID 20554955]
25. HIF1A (Hypoxia-inducible factor 1-alpha) induces transcription of PMAIP1 [ExTRI, NTNU.Curated, TFe, DoRothEA confidence A; PMID 18042711]
26. IRF1 (Interferon regulatory factor 1) induces transcription of PMAIP1 [ARACNe-GTEx, ExTRI, NTNU.Curated, ReMap, DoRothEA confidence C; PMID 21816905]
27. IRF3 (Interferon regulatory factor 3) induces transcription of PMAIP1 [NTNU.Curated; PMID 21816905]
28. IRF4 (Interferon regulatory factor 4) represses transcription of PMAIP1 [ExTRI, NTNU.Curated; PMID 21816905]
29. IRF7 (Interferon regulatory factor 7) induces transcription of PMAIP1 [NTNU.Curated; PMID 21816905]
30. KLF6 (Krueppel-like factor 6) induces transcription of PMAIP1 [ExTRI, TRRUST, DoRothEA confidence D; PMID 22718761]
31. KLF9 (Krueppel-like factor 9) represses transcription of PMAIP1 [TRRUST, DoRothEA confidence D; PMID 22144178]
32. NR3C1 (Glucocorticoid receptor) induces transcription of PMAIP1 [ExTRI, GEREDB, NTNU.Curated; PMID 20156337]
33. POU4F1 (POU domain, class 4, transcription factor 1) represses transcription of PMAIP1 [ExTRI, NTNU.Curated; PMID 15598651]
34. POU4F2 (POU domain, class 4, transcription factor 2) induces transcription of PMAIP1 [GOA; PMID 25356872]
35. PRDM1 (PR domain zinc finger protein 1) induces transcription of PMAIP1 [ExTRI, NTNU.Curated; PMID 20530581]
36. SP1 (Transcription factor Sp1) represses transcription of PMAIP1 [ExTRI, NTNU.Curated; PMID 22718761]
37. TP63 (Tumor protein 63) induces transcription of PMAIP1 [NTNU.Curated; PMID 24117128]
38. ZNF331 (Zinc finger protein 331) induces transcription of PMAIP1 [NTNU.Curated; PMID 20395210]
39. hsa-miR-197 targets the mRNA of PMAIP1 [miRTarBase, ncRDeathDB; PMID 24488097]
40. hsa-miR-197-5p targets the mRNA of PMAIP1 [ncRDeathDB; PMID 24488097]
41. hsa-miR-23a* targets the mRNA of PMAIP1 [ncRDeathDB; PMID 25429623]
42. hsa-miR-23a-3p targets the mRNA of PMAIP1 [ncRDeathDB; PMID 25429623]
43. hsa-miR-3189-3p targets the mRNA of PMAIP1 [ncRDeathDB; PMID 25698447]
44. hsa-miR-3189-5p targets the mRNA of PMAIP1 [ncRDeathDB; PMID 25698447]
45. Small molecules without a cited paper, each acts on PMAIP1: 387447 [CancerDrugsDB]
46. lincRNA-p21 acts on PMAIP1 [ncRDeathDB; PMID 24573322]
47. Phosphorylation at Ser13 by CDK5 [PhosphoSite, REACH, SIGNOR, Sparser; PMID 21145489, 23395270, 25748272, 33396266]
48. Binding partners, no direction known: BCL2L2 [Lit-BM-17, SPIKE; PMID 15694340, 17145710]; PPBP [HPRD, SPIKE; PMID 16169070]; ZBTB16 [HPRD, SPIKE; PMID 16169070]

Intercellular roles and location: intracellular